Relations of Homo sapiens DEPP1 in Comparative Toxicogenomics Database, through Pathway Commons
This database curates links between chemicals and genes. Its gene-to-gene pairs are inferred by rule, often only because both genes are linked to the same chemical, so the cited papers may not show a direct effect.

DEPP1 has its expression controlled by INS [PMID 28628672]; NOG [PMID 27188386].
DEPP1 is affected by 1-[(4-chlorophenyl)-phenylmethyl]-4-methylpiperazine [PMID 15342952]; 1-naphthyl isothiocyanate [PMID 17175557]; 17beta-estradiol [PMID 16298037, 18191855, 31614463, 32145629]; 2,2',5,5'-tetrachlorobiphenyl [PMID 36804509]; 2,3,7,8-tetrachlorodibenzodioxine [PMID 21632981, 26238291, 33387578]; 3-isobutyl-1-methyl-7H-xanthine [PMID 28628672]; 4,4'-sulfonyldiphenol [PMID 28628672]; 4-hydroxyphenyl retinamide [PMID 15958647]; 5-aza-2'-deoxycytidine [PMID 23300844]; Archazolid B [PMID 25218289]; BKM120 [PMID 36139627]; Dasatinib [PMID 20579391]; Lactic Acid [PMID 30851411]; N(alpha)-methyl-L-tryptophan [PMID 31054353]; Rosiglitazone [PMID 20847119]; S-(1,2-dichlorovinyl)-L-cysteine [PMID 33725128, 35811015]; Silver [PMID 26014281]; aflatoxin B1 [PMID 21632981, 21641981]; aldehyde [PMID 25014914]; all-trans-retinoic acid [PMID 23724009]; amiodarone [PMID 17175557]; amitriptyline [PMID 15342952, 17175557, 17567588]; benzo[a]pyrene [PMID 20106945, 21632981, 21871943, 26238291, 27901495]; benzo[a]pyrene diol epoxide I [PMID 26238291]; beta-naphthoflavone [PMID 17175557].
DEPP1 is affected by bexarotene [PMID 17178900]; bisphenol A [PMID 28628672, 29275510]; bisphenol F [PMID 28628672]; butanal [PMID 26079696]; calcitriol [PMID 21592394]; capsaicin [PMID 36044967]; chlorpromazine [PMID 15342952, 17175557]; cisplatin [PMID 23300844, 27392435]; clomipramine [PMID 15342952, 17175557]; clozapine [PMID 15342952, 17175557]; cyclosporin A [PMID 20106945, 21632981, 25562108]; dexamethasone [PMID 25047013, 28628672]; diazinon [PMID 22964155]; dicrotophos [PMID 28302478]; dimethyl sulfoxide [PMID 24834073]; dinophysistoxin 1 [PMID 28939011]; dorsomorphin [PMID 27188386]; doxepin [PMID 17567588]; erythromycin A [PMID 17175557]; flecainide [PMID 15342952, 17175557]; fluoxetine [PMID 15342952, 17175557, 17567588]; formaldehyde [PMID 23649840]; fulvestrant [PMID 16298037]; haloperidol [PMID 17175557]; imipramine [PMID 15342952, 17567588].
DEPP1 is affected by indometacin [PMID 17401462, 28628672]; isoniazide [PMID 17175557]; ketoconazole [PMID 15342952, 17175557]; lipopolysaccharide [PMID 35811015]; medroxyprogesterone acetate [PMID 20843944]; mifepristone [PMID 16123073]; nickel sulfate [PMID 16780908, 17382205]; ofloxacin [PMID 17175557]; p-anisidine [PMID 22623647]; paracetamol [PMID 17175557, 25704631]; pentamidine [PMID 15342952]; perfluorooctanoic acid [PMID 36326898]; perhexiline [PMID 15342952, 17175557]; phenobarbital [PMID 17175557]; phenylmercury acetate [PMID 26272509, 27188386]; pioglitazone [PMID 20847119]; progesterone [PMID 16123073, 18070364, 20864642]; quercetin [PMID 21632981]; quinidine [PMID 17567588]; quinolin-8-ol [PMID 21632981]; raloxifene hydrochloride [PMID 16298037]; sertraline [PMID 15342952, 17567588]; silicon dioxide [PMID 25895662]; sotalol [PMID 17175557]; sotorasib [PMID 36139627].
DEPP1 is affected by sunitinib [PMID 31533062]; tamoxifen [PMID 15342952, 16298037, 17175557]; temozolomide [PMID 31758290]; tert-butyl hydroperoxide [PMID 20847119]; testosterone [PMID 21592394]; tetracycline [PMID 17175557]; thioridazine [PMID 15342952, 17175557]; trametinib [PMID 36139627]; troglitazone [PMID 20847119]; urethane [PMID 28818685]; valproic acid [PMID 17175557, 28001369, 29154799]; zimeldine [PMID 15342952, 17175557]; zoledronic acid [PMID 24714768].